Phenazine biosynthesis and self-resistance pathways
Pseudomonas aeruginosa PumA acts on an endogenous phenazine to promote self-resistance. Abigail J. Sporer, et al. Microbiology. 2018 May;164(5):790-800. PMC6600337, Fig. 1

Phenazine biosynthesis and self-resistance pathways. (a) The P. aeruginosa phenazine biosynthetic pathway. Redox potentials relative to the standard hydrogen electrode at pH 7.0 are given. PCA, phenazine-1-carboxylic acid; PCN, phenazine-1-carboxamide; 5-Me-PCA, 5-methylphenazine-1-carboxylic acid; PYO, pyocyanin. (b) Model of phenazine-mediated SoxR activation, with SoxR bound to the chromosomal locus between the genes PA14_35160 (pumA) and PA14_35170 (soxR). An additional SoxR target, the operon mexGHI-opmD, is shown below. (c) Phylogenetic distribution of orthologues of phzM (blue shading), pumA (yellow shading) and mexG (green shading) in the genus Pseudomonas.

Possible Homo sapiens genes, matched automatically to the figure's text: BBC3, PABPN1, FLVCR1
